Slitrk5 (MGI:MGI:2679448)
Organism: Mus musculus
Type: Gene Ontology causal activity model

Annotated activities:
- Slitrk5 acts causally upstream of or within striatum development [PMID 20418887]
- Slitrk5 acts causally upstream of or within axonogenesis [PMID 14550773]
- Slitrk5 acts causally upstream of or within response to xenobiotic stimulus [PMID 20418887]
- Slitrk5 acts causally upstream of or within circulatory system development [PMID 20418887]
- Slitrk5 acts causally upstream of or within chemical synaptic transmission [PMID 20418887]
- Slitrk5 acts causally upstream of or within skin development [PMID 20418887]
- Slitrk5 acts causally upstream of or within grooming behavior [PMID 20418887]
- Slitrk5 acts causally upstream of or within dendrite morphogenesis [PMID 20418887]
- Slitrk5 has no recorded molecular function [GO_REF:0000015]
- Slitrk5 acts causally upstream of or within adult behavior [PMID 20418887]
Other statements:
- Slitrk5 (located in membrane) [PMID 14550773]
- Slitrk5 (part of signaling receptor complex) [PMID 23382219]